gypenoside LXXV
Homo sapiens, Comparative Toxicogenomics Database, MeSH C000719168

Effects on cell and tissue processes:
- gypenoside LXXV results in increased cellular response to chemical stress, in HeLa Cells, MDA-MB-231 Cells (PMID 28534845)
- gypenoside LXXV results in increased negative regulation of cell population proliferation, in HeLa Cells, MDA-MB-231 Cells (PMID 28534845)
- gypenoside LXXV results in increased positive regulation of cell migration, in HaCaT Cells (PMID 31018484)
- gypenoside LXXV results in increased positive regulation of cell population proliferation, in HaCaT Cells (PMID 31018484)
